MNXR190682: Ap4A hydrolase, asymmetrically

Reaction: P(1),P(4)-bis(5'-adenosyl) tetraphosphate (MNXM1103833) + H2O (WATER) = 2 H(+) (MNXM1) + ATP (MNXM3) + AMP (MNXM728294)
Mass and charge balanced.
Compounds:
- P(1),P(4)-bis(5'-adenosyl) tetraphosphate (MNXM1103833; chebi:58141), C20H24N10O19P4, charge -4, SMILES NC1=NC=NC2=C1N=CN2[C@@H]1O[C@H](COP(=O)([O-])OP(=O)([O-])OP(=O)([O-])OP(=O)([O-])OC[C@H]2O[C@@H](N3C=NC4=C3N=CN=C4N)[C@H](O)[C@@H]2O)[C@@H](O)[C@H]1O
- H2O (WATER; mnx:WATER), H2O, charge 0, SMILES [H]O[H]
- H(+) (MNXM1; mnx:PROTON), H, charge 1, SMILES [H+]
- ATP (MNXM3; chebi:30616), C10H12N5O13P3, charge -4, SMILES NC1=NC=NC2=C1N=CN2[C@@H]1O[C@H](COP(=O)([O-])OP(=O)([O-])OP(=O)([O-])[O-])[C@@H](O)[C@H]1O
- AMP (MNXM728294; chebi:456215), C10H12N5O7P, charge -2, SMILES NC1=NC=NC2=C1N=CN2[C@@H]1O[C@H](COP(=O)([O-])[O-])[C@@H](O)[C@H]1O
EC numbers: 3; 3.6.1; 3.6.1.17 (bis(5'-nucleosyl)-tetraphosphatase (asymmetrical)); 3.6.1.29 (bis(5'-adenosyl)-triphosphatase); 3.6.1.55 (8-oxo-dGTP diphosphatase); 3.6.1.61 (diadenosine hexaphosphate hydrolase (ATP-forming))

The same reaction in each source database:
- BiGG AP4AH1 (Ap4A hydrolase, asymmetrically): AMP C10H12N5O7P + ATP C10H12N5O13P3 + 2 H+ = P1,P4-Bis(5'-adenosyl) tetraphosphate + H2O H2O
- KEGG R00184 (P1,P4-bis(5'-adenosyl)-tetraphosphate adenylohydrolase): P1,P4-Bis(5'-adenosyl)tetraphosphate + H2O <=> ATP + AMP
- MetaCyc RXN-12820: P1,P4-bis(5'-adenosyl) tetraphosphate + H2O => ATP + AMP + 2 H+
- Rhea 32039: P(1),P(4)-bis(5'-adenosyl) tetraphosphate + H2O = AMP + ATP + 2 H(+)
- SABIO-RK 251: H2O + P1,P4-Bis(5'-adenosyl) tetraphosphate = ATP + AMP
- ModelSEED rxn00133 (P1,P4-bis(5'-adenosyl)-tetraphosphate adenylohydrolase; P1,P4-Bis(5'-adenosyl) tetraphosphate nucleotidohydrolase; R00184; diadenosine hexaphosphate hydrolase (ATP-forming)): H2O + AppppA = ATP + AMP + H+
- VMH AP4AH1: Water + P(1),P(4)-bis(5-adenosyl) tetraphosphate(4-) => 2 h + ATP + AMP
